Organism: Escherichia coli K-12 MG1655
Source: EcoCyc 27.1

Steps:
1. S-adenosyl-L-methionine + prephenate => 2-oxo-3-phenylpropanoate + carboxy-S-adenosyl-L-methionine + H2O
   enzyme: carboxy-S-adenosyl-L-methionine synthase, encoded by cmoA (b1870); evidence: experimental, PMID 23676670
2. a 5-hydroxyuridine34 in tRNA + carboxy-S-adenosyl-L-methionine => a 5-(carboxymethoxy)uridine34 in tRNA + S-adenosyl-L-homocysteine + H+
   enzyme: tRNA U34 carboxymethyltransferase, encoded by cmoB (b1871); evidence: experimental, PMID 23676670, 25855808
3. S-adenosyl-L-methionine + a 5-(carboxymethoxy)uridine34 in tRNA => a 5-(methoxycarbonylmethoxy)uridine34 in tRNA + S-adenosyl-L-homocysteine (EC 2.1.1)
   enzyme: tRNA cmo5U34 methyltransferase, encoded by cmoM (b0921); evidence: experimental, PMID 26681692

Genes (3): cmoA, cmoB, cmoM

The pathway described above is: 5-(methoxycarbonylmethoxy)uridine biosynthesis

Identifier: PWY0-1554
Synonyms: cmo5U34 tRNA biosynthesis; 5-oxyacetyluridine biosynthesis; 5-(carboxymethoxy)uridine biosynthesis
Pathway class: Nucleic Acid Processing
Evidence: experimental
References: PMID 23676670

Summary:
tRNAs contain extensive post-transcriptional modifications. The most frequently modified nucleotide is in the wobble position, i.e. the 5' nucleotide of the anticodon which decodes the third codon postion. For example, the cmo5U modification allows tRNALeuUAG to read the CUU codon [PMID 16236318]. 

The cmo5U modification was shown to be derived from the 5-hydroxyuridine (ho5U34) percursor [PMID 418384]. Two enzymes responsible for generating this initial modification have been identified; tRNA wobble base hydroxylation protein TrhP appears to utilize prephenate, while tRNA U34 hydroxylase TrhO utilizes molecular oxygen [PMID 31253794]. Neither enzyme has been included in this pathway yet, because the precise reactions they catalyze are still unknown.

The donor molecule for the carboxymethyl group is carboxy-S-adenosyl-L-methionine (Cx-SAM), which is synthesized from S-adenosyl-L-methionine (SAM) by carboxy-S-adenosyl-L-methionine synthase. The reaction utilizes prephenate as the carboxyl donor [PMID 23676670]. A link between chorismate biosynthesis and cmo5U modification of tRNA was discovered many years ago. tRNA from a transposon insertion mutant in aroD as well as mutants in other genes of the chorismate biosynthesis I pathway were found to lack this modification [PMID 6160251, 2104604].

tRNA U34 carboxymethyltransferase then catalyzes the transfer of the carboxymethyl group from carboxy-S-adenosyl-L-methionine (Cx-SAM) to ho5U34 in tRNA [PMID 23676670]. Finally, tRNA cmo5U34 methyltransferase transfers the methyl group from SAM to ho5U34, generating cmo5U34 [PMID 26681692].

Review: [PMID 22905870]
